Kinetic measurements of one enzymatic reaction
Homo sapiens: phenol O-methyltransferase (EC 2.1.1.25). Source: Human erythrocyte phenol O-methyltransferase: radiochemical microassay and biochemical properties (PMID 709878).
  - forward direction; tissue erythrocyte; rate law Michaelis-Menten; pH 9.5, 37 °C; concentration(S-Adenosyl-L-methionine) 6e-06 M, Km(Acetaminophen) 0.0212 M, concentration(Acetaminophen) 0 to 0.05 M
  - forward direction; tissue erythrocyte; rate law Michaelis-Menten; pH 9.5, 37 °C; Km(S-Adenosyl-L-methionine) 4.8e-06 M, concentration(S-Adenosyl-L-methionine) 0 to 1.2e-05 M

Reaction: S-Adenosyl-L-methionine + Acetaminophen <-> S-Adenosyl-L-homocysteine + N-(4-Methoxyphenyl)-acetamide (SABIO-RK)
MetaNetX Reaction: MNXR131631